Text mining of the figure suggests these Homo sapiens genes: KLRG1, EOMES, CCR7, STAT4, PDK1, IFNG, BCL6, FOXO1, GZMB, MTOR, RUNX3, CXCR3, CCR3, CXCR5, CD4, TH

Caption: a | In CD8+ T cells, T-bet (encoded by Tbx21) expression is induced by T cell receptor (TCR) and interleukin-12 receptor (IL-12R) signalling, whereas eomesodermin (EOMES) is upregulated later in a runt-related transcription factor 3 (RUNX3)-dependent manner. RUNX3, T-bet and EOMES regulate the expression of interferon-γ (IFNγ), granzyme B (encoded by Gzmb), perforin (encoded by Prf) and CD122 in CD8+ effector cells. b | Strong TCR and IL-12R signalling promotes the terminal differentiation of short-lived effector cells (SLECs) by enhancing and maintaining the activity of the kinase mammalian target of rapamycin (mTOR) downstream of signal transducer and activator of transcription 4 (STAT4). mTOR simultaneously induces T-bet and represses EOMES expression through inhibition of forkhead box O1 (FOXO1). The IL-2R–STAT5 pathway induces the expression of B lymphocyte-induced maturation protein 1 (BLIMP1), inhibiting the expression of B cell lymphoma 6 (BCL-6), which is a transcriptional repressor of the Tbx21 gene. Inhibition of mTOR activity by rapamycin or by activators of AMP-activated protein kinase (AMPK), such as metformin, supports the development of memory precursor effector cells (MPECs). Similarly, enhanced MPEC formation is observed in low IL-2 and IL-12 conditions. c | EOMES expression increases and T-bet levels decline in memory CD8+ T cells. Minimal levels of T-bet are maintained for proper expression of CD122, which promotes the homeostatic proliferation of memory cells. T-bet expression is associated with a more differentiated phenotype of effector memory T (TEM) cells and secondary and tertiary memory cells. d | P-selectin glycoprotein ligand 1 (PSGL1)hi LY6ChiT-bethi cells are terminally differentiated T helper 1 (TH1) effector cells. PSGL1hiLY6ClowT-betint cells are less differentiated, are longer lived and give rise to TH1 effector cells after re-challenge. T-bet is expressed at very low levels in T follicular helper (TFH) and TFH memory cells, as a result of BCL-6 expression. e | T-bet is a selective inducer of IFNγ-mediated IgG2a class-switching in B cells. T-bet is required for the survival of IgG2a+CD38hi memory B cells and it promotes the migration of IgG2a+ B cells to inflammatory foci through the transcriptional regulation of CXC-chemokine receptor 3 (CXCR3) expression. CCR7; CC-chemokine receptor 7; IFNγR, IFNγ receptor; KLRG1; killer cell lectin-like receptor subfamily G member 1; PDK1, 3-phosphoinositide-dependent protein kinase 1; PI3K, phosphoinositide 3-kinase; TCM, central memory.
Paper: T-bet: a bridge between innate and adaptive immunity. Vanja Lazarevic, et al. Nat Rev Immunol. 2013 Nov;13(11):777-789. PMC6290922, F5
Pathway figure: T-bet: a bridge between innate and adaptive immunity
